Schematic model for the regulation of axon regeneration by BRC-1–BRD-1
BRCA1–BARD1 Regulates Axon Regeneration in Concert with the Gqα–DAG Signaling Network. Yoshiki Sakai, et al. J Neurosci. 2021 Mar 31;41(13):2842-2853. PMC8018897, F11

Schematic model for the regulation of axon regeneration by BRC-1–BRD-1. Under normal conditions, BRC-1–BRD-1 is localized in the nucleus. In response to axon injury, PKA phosphorylation of BRC-1 Ser-266 induces the translocalization of BRC-1–BRD-1 to the cytoplasm. The BRC-1–BRD-1 complex poly-ubiquitylates DGK-3, resulting in its degradation. BRC-1–BRD-1 enhances the EGL-30 signaling pathway to promote axon regeneration.
